Reaction: NAD+ + 3-Amino-3-deoxy-D-arabinose <-> NADH + H+ + 3-Amino-3-deoxy-D-arabino-1,5-lactone (SABIO-RK)

Sus scrofa: D-threo-aldose 1-dehydrogenase (EC 1.1.1.122). Source: Isolation of diphosphopyridine nucleotide-dependent L-fucose dehydrogenase from pork liver (PMID 4309152).
  - 3-Amino-3-deoxy-D-arabinose + NAD+ => H+ + NADH + 3-Amino-3-deoxy-D-arabino-1,5-lactone; tissue liver; rate law Michaelis-Menten; pH 8, 37 °C; concentration(unknown compound) 0.0027 mg/ml, Km(3-Amino-3-deoxy-D-arabinose) 0.008 M, concentration(NAD+) 0.0005 M, concentration(3-Amino-3-deoxy-D-arabinose) 0 to 0.0025 M